Olfr319 (MGI:MGI:3030153)
Organism: Mus musculus
Type: Gene Ontology causal activity model

Annotated activities:
- Or2ak6 acts causally upstream of or within G protein-coupled receptor signaling pathway [sequence alignment: PMID 14611657]
- Or2ak6 acts causally upstream of or within sensory perception of smell [sequence alignment: PMID 14611657]
- Or2ak6 has olfactory receptor activity [sequence alignment: PMID 14611657]
Other statements:
- Or2ak6 (located in membrane) [sequence alignment: PMID 14611657]